Reaction: Pyruvate + L-Glutamine <-> L-Alanine + 2-Oxoglutaramate (SABIO-RK)
Pathways: Alanine, aspartate and glutamate metabolism; Metabolic pathways
KEGG Reaction: R00576
MetaNetX Reaction: MNXR105309
Rhea Reaction: 10400
MetaCyc Reaction: GLUTAMINE--PYRUVATE-AMINOTRANSFERASE-RXN

Rattus norvegicus: glutamine---pyruvate transaminase (EC 2.6.1.15).
  - L-Glutamine + Pyruvate => 2-Oxoglutaramate + L-Alanine; rate law Michaelis-Menten; pH 8.4, 37 °C; concentration(L-Glutamine) 0.02 M, Keq 340 ± 50, Km(Pyruvate) 0.0105 M, concentration(Pyruvate) 0 to 0.02 M, Vmax 2.778e-05 mol s^-1 g^-1, Keq 1.02 ± 0.15